37S mitochondrial small ribosomal subunit
Organism: Saccharomyces cerevisiae S288C
Complex Portal accession: CPX-1603
Also called: mitoribosome
Assembly: Hetero 35-mer

Component of the ribsome, the site of protein biosynthesis resulting from translation of messenger RNA (mRNA). Acts as the decoding centre of the ribosome which brings mRNA and aminoacylated transfer (t)RNAs. The mitochondrial ribosome (mitoribosome) is responsible for the synthesis of mitochondrial genome-encoded proteins, including at least some of the essential transmembrane subunits of the mitochondrial respiratory chain. The mitoribosomes are tethered to the mitochondrial inner membrane and translation products are cotranslationally integrated into the membrane. The inner membrane protein MBA1 (P38300) aligns the mitochondrial peptide exit tunnel with the membrane insertion machinery and supports the transfer of the mitochondrial nascent peptides towards the membrane

Gene Ontology: mitochondrial inner membrane (GO:0005743); mitochondrial small ribosomal subunit (GO:0005763); tRNA binding (GO:0000049); mitochondrial translation (GO:0032543); translation regulator activity (GO:0045182)

Components:
- MRP10 (Small ribosomal subunit protein mS37, UniProt O75012), 1 copy
- VAR1 (Small ribosomal subunit protein uS3m, UniProt P02381), 1 copy
- MRP1 (Small ribosomal subunit protein mS43, UniProt P10662), 1 copy
- MRP2 (Small ribosomal subunit protein uS14m, UniProt P10663), 1 copy
- MRP13 (Small ribosomal subunit protein mS27, UniProt P12686), 1 copy
- PET123 (Small ribosomal subunit protein mS26, UniProt P17558), 1 copy
- MRPS28 (Small ribosomal subunit protein uS15m, UniProt P21771), 1 copy
- NAM9 (Small ribosomal subunit protein uS4m, UniProt P27929), 1 copy
- MRP17 (Small ribosomal subunit protein bS6m, UniProt P28778), 1 copy
- EHD3 (Small ribosomal subunit protein mS47, UniProt P28817), 1 copy
- QRI5 (Small ribosomal subunit protein bS22, mitochondrial, UniProt P32344), 1 copy
- MRP4 (Small ribosomal subunit protein uS2m, UniProt P32902), 1 copy
- MRPS5 (Small ribosomal subunit protein uS5m, UniProt P33759), 1 copy
- MRPS9 (Small ribosomal subunit protein uS9m, UniProt P38120), 1 copy
- MRP21 (Small ribosomal subunit protein bS21m, UniProt P38175), 1 copy
- FYV4 (Small ribosomal subunit protein mS41, UniProt P38783), 1 copy
- RSM18 (Small ribosomal subunit protein bS18m, UniProt P40033), 1 copy
- RSM25 (Small ribosomal subunit protein mS23, UniProt P40496), 1 copy
- MRPS18 (Small ribosomal subunit protein uS11m, UniProt P42847), 1 copy
- RSM26 (Small ribosomal subunit protein mS42, UniProt P47141), 1 copy
- RSM7 (Small ribosomal subunit protein uS7m, UniProt P47150), 1 copy
- MRPS35 (Small ribosomal subunit protein mS45, UniProt P53292), 1 copy
- RSM27 (Small ribosomal subunit protein mS33, UniProt P53305), 1 copy
- MRPS12 (Small ribosomal subunit protein uS12m, UniProt P53732), 1 copy
- RSM19 (Small ribosomal subunit protein uS19m, UniProt P53733), 1 copy
- SWS2 (Small ribosomal subunit protein uS13m, UniProt P53937), 1 copy
- RSM23 (Small ribosomal subunit protein mS29, UniProt Q01163), 1 copy
- MRPS16 (Small ribosomal subunit protein bS16m, UniProt Q02608), 1 copy
- MRP51 (Small ribosomal subunit protein bS1m, UniProt Q02950), 1 copy
- RSM10 (Small ribosomal subunit protein uS10m, UniProt Q03201), 1 copy
- MRPS17 (Small ribosomal subunit protein uS17m, UniProt Q03246), 1 copy
- RSM28 (Small ribosomal subunit protein mS46, UniProt Q03430), 1 copy
- MRPS8 (Small ribosomal subunit protein uS8m, UniProt Q03799), 1 copy
- RSM24 (Small ribosomal subunit protein mS35, UniProt Q03976), 1 copy
- RNA URS000060F99B_559292, 1 copy

Evidence: biological system reconstruction evidence based on inference from background scientific knowledge used in manual assertion (ECO:0005547)
References: PMID 28154081, PMID 25609543